MNXR136343: undecaprenyl phosphate-L-Ara4FN transferase

Reaction: UDP + undecaprenyl phosphate-4-amino-4-formyl-L-arabinose = uridine 5''-diphospho-one + all-trans-undecaprenyl phosphate
Not balanced or not checked.
Compounds:
- UDP (MNXM1102128; chebi:58223), C9H11N2O12P2, charge -3, SMILES O=C1C=CN([C@@H]2O[C@H](COP(=O)([O-])OP(=O)([O-])[O-])[C@@H](O)[C@H]2O)C(=O)N1
- undecaprenyl phosphate-4-amino-4-formyl-L-arabinose (MNXM741042; metacycM:CPD0-2153), C61H99NO8P, charge -1, SMILES CC(C)=CCC/C(C)=C/CC/C(C)=C/CC/C(C)=C/CC/C(C)=C/CC/C(C)=C/CC/C(C)=C/CC/C(C)=C/CC/C(C)=C/CC/C(C)=C/CC/C(C)=C/COP(=O)([O-])O[C@@H]1OCC(N)(C=O)[C@H](O)[C@H]1O
- uridine 5''-diphospho-one (MNXM13239; seedM:cpd15660)
- all-trans-undecaprenyl phosphate (MNXM1371451; chebi:57654), C55H89O4P, charge -2, SMILES CC(C)=CCC/C(C)=C/CC/C(C)=C/CC/C(C)=C/CC/C(C)=C/CC/C(C)=C/CC/C(C)=C/CC/C(C)=C/CC/C(C)=C/CC/C(C)=C/CC/C(C)=C/COP(=O)([O-])[O-]

The same reaction in each source database:
- ModelSEED rxn10382 (undecaprenyl phosphate-L-Ara4FN transferase; UPLA4FNT): H+ + Undecaprenylphosphate + uridine 5''-diphospho-one = UDP + undecaprenyl phosphate-4-amino-4-formyl-L-arabinose
